MNXR137791: 3-deoxy-D-manno-octulosonic acid transferase

Reaction: CMP (MNXM1103302) + Pseudomonas aeruginosa KDO-lipidA (MNXM12797) = CMP-3-deoxy-beta-D-manno-octulosonate (MNXM1364525) + Pseudomonas aeruginosa Lipid A (MNXM9062)
Not balanced or not checked.

The same reaction in each source database:
- ModelSEED rxn13878 (3-deoxy-D-manno-octulosonic acid transferase; PA_MOAT): CMP-KDO + Pseudomonas aeruginosa Lipid A = CMP + H+ + Pseudomonas aeruginosa KDO-lipidA
